# Operon: Nucleotide and Deoxyribonucleotide Catabolism Inactivation III (SMP0002286, PW002354)

Organism: Escherichia coli
Category: Protein

## Description
The nucleotide and deoxyribonucleotide operon is a polycistronic operon consisting of the genes DeoC, DeoA, DeoB and DeoD. This operon's transcription is activated by Fis DNA-binding transcriptional dual regulator binding to a -102 bp site off the promoter. This operon can also be activated by having CRP-cAMP DNA-binding transcriptional dual regulator binding either to -93.5 or -40.5. The repression of the operon's transcription can be controlled by multiple sites upsteam the promoter: - DeoR (DeoR DNA-binding transcriptional repressor) -887, -309, -8 for promoter deop2 and -609, -8, and 269 for promoter deop1 - CRP-cAMP DNA-binding transcriptional dual regulator binding at -93.5 for promoter deop2 - CytR (CytR DNA-binding transcriptional repressor) -87.5, -70.5, -61 for promoter deop2 -ModE-MoO42- DNA-binding transcriptional dual regulator -35 for promoter deop2

## Reactions and transport
1. Nucleoside permease nupG (nupG) => Nucleoside permease nupG (nupG) (the change is not specified)

## Proteins
Nucleoside permease nupG (nupG, P0AFF4)